Organism: Homo sapiens
Source: PhosphoSitePlus regulatory sites

Modified sites with a known effect (3):
- R76 methylation: DAKRLIGrRFDDAVV | process: carcinogenesis, induced | note: enhanced arginine methylation of R76 and R100 to inhibit ferroptosis in HCC | PMID 37715221
- R100 methylation: MVVNDAGrPKVQVEY | process: carcinogenesis, induced | note: enhanced arginine methylation of R76 and R100 to inhibit ferroptosis in HCC | PMID 37715221
- K561 trimethylation: EDEKLQGkINDEDKQ | domain HSP70 | function: molecular association, regulation | protein binding: SNCA (disrupted) | PMID 23921388

Protein: HSPA8 (heat shock protein family A (Hsp70) member 8)
Protein type: Chaperone; Heat shock protein; Nucleolus; RNA-binding
UniProt: P11142
